Regulon: NsrR regulon
Species: Vibrio vulnificus CMCP6
Database: RegPrecise 3
Biological process: Nitrosative stress response
Effector: Nitric oxide
Regulator family: Rrf2
Regulator locus tag: VV1_1302
Regulog: NsrR - Vibrionales
Regulator type: Transcription factor
Regulation mode: repressor
Size: 3 genes in 3 operons
Method: comparative genomics reconstruction; positions are relative to the first gene's start codon

Regulated operons:
- nsrR. Sites: GTTGCATCTGTAATGCATG at -93 (score 5.1); GTTGTATCTCAAATGTATC at -68 (score 4.8). Genes: nsrR (VV1_1302): Nitrite-sensitive transcriptional repressor NsrR.
- nnrS. Site: GTTGTATTTTTAATGCATC at -99 (score 5.6). Genes: nnrS (VV1_1781): NnrS protein involved in response to NO.
- hmp. Sites: GATACATTTGAGATACAAC at -81 (score 4.8); CATGCATTACAGATGCAAC at -56 (score 5.1). Genes: hmp (VV1_1301): Flavohemoprotein (Hemoglobin-like protein) (Flavohemoglobin) (Nitric oxide dioxygenase) (EC 1.14.12.17).
